A mathematical model

Compartments: blood (size 1)

Species
- Inosine: symbol ins_e; initial 1
- L-Glutamine: symbol gln__L_e; initial 1
- Lnlc c: symbol lnlc_e; initial 1
- Thiamin: symbol thm_e; initial 1
- Nicotinamide: symbol ncam_e; initial 1
- Nicotinate: symbol nac_e; initial 1
- Urea: symbol urea_e; initial 1
- Bicarbonate: symbol hco3_e; initial 1
- Fumarate: symbol fum_e; initial 1
- Pyridoxine: symbol pydxn_e; initial 1
- 4pyrdx c: symbol M_4pyrdx_e; initial 1
- Normete  L c: symbol normete__L_e; initial 1
- Bilglcur c: symbol bilglcur_e; initial 1
- Glycerol: symbol glyc_e; initial 1
- H2O: symbol h2o_e; initial 1
- H+: symbol h_e; initial 1
- L-Lactate: symbol lac__L_e; initial 1
- Spermine C10H30N4: symbol sprm_e; initial 1
- 3moxtyr c: symbol M_3moxtyr_e; initial 1
- Nrpphr c: symbol nrpphr_e; initial 1
- N-Acetylneuraminate: symbol acnam_e; initial 1
- Thiamin monophosphate: symbol thmmp_e; initial 1
- CO2: symbol co2_e; initial 1
- D-Lactate: symbol lac__D_e; initial 1
- L-Malate: symbol mal__L_e; initial 1
- Octadecenoate (n-C18:1): symbol ocdcea_e; initial 1
- Potassium: symbol k_e; initial 1
- Sodium: symbol na1_e; initial 1
- Dhdascb c: symbol dhdascb_e; initial 1
- Chloride: symbol cl_e; initial 1
- L-Arginine: symbol arg__L_e; initial 1
- Ammonium: symbol nh4_e; initial 1
- Adrnl c: symbol adrnl_e; initial 1
- L-Alanine: symbol ala__L_e; initial 1
- Putrescine: symbol ptrc_e; initial 1
- D-Galactose: symbol gal_e; initial 1
- L-Ascorbate: symbol ascb__L_e; initial 1
- Hydrogen peroxide: symbol h2o2_e; initial 1
- Mepi c: symbol mepi_e; initial 1
- Acetaldehyde: symbol acald_e; initial 1
- LeuktrB4 c: symbol leuktrB4_e; initial 1
- Adenosine: symbol adn_e; initial 1
- Phosphate: symbol pi_e; initial 1
- Orotate: symbol orot_e; initial 1
- 5-Amino-4-oxopentanoate: symbol M_5aop_e; initial 1
- L-Phenylalanine: symbol phe__L_e; initial 1
- Ethanolamine: symbol etha_e; initial 1
- Carbon monoxide: symbol co_e; initial 1
- Dopamine: symbol dopa_e; initial 1
- D-Mannose: symbol man_e; initial 1
- D-Glucosamine: symbol gam_e; initial 1
- Pyridoxal: symbol pydx_e; initial 1
- Acetate: symbol ac_e; initial 1
- Hypoxanthine: symbol hxan_e; initial 1
- D-Glucose: symbol glc__D_e; initial 1
- Uridine: symbol uri_e; initial 1
- Adenine: symbol ade_e; initial 1
- CAMP: symbol camp_e; initial 1
- L-Homocysteine: symbol hcys__L_e; initial 1
- O2: symbol o2_e; initial 1
- Hexadecanoate (n-C16:0): symbol hdca_e; initial 1
- Pyridoxamine: symbol pydam_e; initial 1
- 3',5'-Cyclic GMP: symbol M_35cgmp_e; initial 1
- L-Methionine: symbol met__L_e; initial 1
- Glycine: symbol gly_e; initial 1
- L-Cysteine: symbol cys__L_e; initial 1
- Choline: symbol chol_e; initial 1
- Calcium: symbol ca2_e; initial 1
- 5 L Glutamyl L alanine C8H13N2O5: symbol gluala_e; initial 1
- Riboflavin: symbol ribflv_e; initial 1
- D-Fructose: symbol fru_e; initial 1
- Spermidine: symbol spmd_e; initial 1
- Fe2+: symbol fe2_e; initial 1
- LeuktrA4 c: symbol leuktrA4_e; initial 1
- Pyruvate: symbol pyr_e; initial 1
- Oxidized glutathione: symbol gthox_e; initial 1

Rules and equations
- lb_EX_ins_e = max(fbalb_EX_ins_e, (-blood) * ins_e / dt)
- lb_EX_gln__L_e = max(fbalb_EX_gln__L_e, (-blood) * gln__L_e / dt)
- lb_EX_lnlc_e = max(fbalb_EX_lnlc_e, (-blood) * lnlc_e / dt)
- lb_EX_thm_e = max(fbalb_EX_thm_e, (-blood) * thm_e / dt)
- lb_EX_ncam_e = max(fbalb_EX_ncam_e, (-blood) * ncam_e / dt)
- lb_EX_nac_e = max(fbalb_EX_nac_e, (-blood) * nac_e / dt)
- lb_EX_urea_e = max(fbalb_EX_urea_e, (-blood) * urea_e / dt)
- lb_EX_hco3_e = max(fbalb_EX_hco3_e, (-blood) * hco3_e / dt)
- lb_EX_fum_e = max(fbalb_EX_fum_e, (-blood) * fum_e / dt)
- lb_EX_pydxn_e = max(fbalb_EX_pydxn_e, (-blood) * pydxn_e / dt)
- lb_EX_M_4pyrdx_e = max(fbalb_EX_M_4pyrdx_e, (-blood) * M_4pyrdx_e / dt)
- lb_EX_normete__L_e = max(fbalb_EX_normete__L_e, (-blood) * normete__L_e / dt)
- lb_EX_bilglcur_e = max(fbalb_EX_bilglcur_e, (-blood) * bilglcur_e / dt)
- lb_EX_glyc_e = max(fbalb_EX_glyc_e, (-blood) * glyc_e / dt)
- lb_EX_h2o_e = max(fbalb_EX_h2o_e, (-blood) * h2o_e / dt)
- lb_EX_h_e = max(fbalb_EX_h_e, (-blood) * h_e / dt)
- lb_EX_lac__L_e = max(fbalb_EX_lac__L_e, (-blood) * lac__L_e / dt)
- lb_EX_sprm_e = max(fbalb_EX_sprm_e, (-blood) * sprm_e / dt)
- lb_EX_M_3moxtyr_e = max(fbalb_EX_M_3moxtyr_e, (-blood) * M_3moxtyr_e / dt)
- lb_EX_nrpphr_e = max(fbalb_EX_nrpphr_e, (-blood) * nrpphr_e / dt)
- lb_EX_acnam_e = max(fbalb_EX_acnam_e, (-blood) * acnam_e / dt)
- lb_EX_thmmp_e = max(fbalb_EX_thmmp_e, (-blood) * thmmp_e / dt)
- lb_EX_co2_e = max(fbalb_EX_co2_e, (-blood) * co2_e / dt)
- lb_EX_lac__D_e = max(fbalb_EX_lac__D_e, (-blood) * lac__D_e / dt)
- lb_EX_mal__L_e = max(fbalb_EX_mal__L_e, (-blood) * mal__L_e / dt)
- lb_EX_ocdcea_e = max(fbalb_EX_ocdcea_e, (-blood) * ocdcea_e / dt)
- lb_EX_k_e = max(fbalb_EX_k_e, (-blood) * k_e / dt)
- lb_EX_na1_e = max(fbalb_EX_na1_e, (-blood) * na1_e / dt)
- lb_EX_dhdascb_e = max(fbalb_EX_dhdascb_e, (-blood) * dhdascb_e / dt)
- lb_EX_cl_e = max(fbalb_EX_cl_e, (-blood) * cl_e / dt)
- lb_EX_arg__L_e = max(fbalb_EX_arg__L_e, (-blood) * arg__L_e / dt)
- lb_EX_nh4_e = max(fbalb_EX_nh4_e, (-blood) * nh4_e / dt)
- lb_EX_adrnl_e = max(fbalb_EX_adrnl_e, (-blood) * adrnl_e / dt)
- lb_EX_ala__L_e = max(fbalb_EX_ala__L_e, (-blood) * ala__L_e / dt)
- lb_EX_ptrc_e = max(fbalb_EX_ptrc_e, (-blood) * ptrc_e / dt)
- lb_EX_gal_e = max(fbalb_EX_gal_e, (-blood) * gal_e / dt)
- lb_EX_ascb__L_e = max(fbalb_EX_ascb__L_e, (-blood) * ascb__L_e / dt)
- lb_EX_h2o2_e = max(fbalb_EX_h2o2_e, (-blood) * h2o2_e / dt)
- lb_EX_mepi_e = max(fbalb_EX_mepi_e, (-blood) * mepi_e / dt)
- lb_EX_acald_e = max(fbalb_EX_acald_e, (-blood) * acald_e / dt)
- lb_EX_leuktrB4_e = max(fbalb_EX_leuktrB4_e, (-blood) * leuktrB4_e / dt)
- lb_EX_adn_e = max(fbalb_EX_adn_e, (-blood) * adn_e / dt)
- lb_EX_pi_e = max(fbalb_EX_pi_e, (-blood) * pi_e / dt)
- lb_EX_orot_e = max(fbalb_EX_orot_e, (-blood) * orot_e / dt)
- lb_EX_M_5aop_e = max(fbalb_EX_M_5aop_e, (-blood) * M_5aop_e / dt)
- lb_EX_phe__L_e = max(fbalb_EX_phe__L_e, (-blood) * phe__L_e / dt)
- lb_EX_etha_e = max(fbalb_EX_etha_e, (-blood) * etha_e / dt)
- lb_EX_co_e = max(fbalb_EX_co_e, (-blood) * co_e / dt)
- lb_EX_dopa_e = max(fbalb_EX_dopa_e, (-blood) * dopa_e / dt)
- lb_EX_man_e = max(fbalb_EX_man_e, (-blood) * man_e / dt)
- lb_EX_gam_e = max(fbalb_EX_gam_e, (-blood) * gam_e / dt)
- lb_EX_pydx_e = max(fbalb_EX_pydx_e, (-blood) * pydx_e / dt)
- lb_EX_ac_e = max(fbalb_EX_ac_e, (-blood) * ac_e / dt)
- lb_EX_hxan_e = max(fbalb_EX_hxan_e, (-blood) * hxan_e / dt)
- lb_EX_glc__D_e = max(fbalb_EX_glc__D_e, (-blood) * glc__D_e / dt)
- lb_EX_uri_e = max(fbalb_EX_uri_e, (-blood) * uri_e / dt)
- lb_EX_ade_e = max(fbalb_EX_ade_e, (-blood) * ade_e / dt)
- lb_EX_camp_e = max(fbalb_EX_camp_e, (-blood) * camp_e / dt)
- lb_EX_hcys__L_e = max(fbalb_EX_hcys__L_e, (-blood) * hcys__L_e / dt)
- lb_EX_o2_e = max(fbalb_EX_o2_e, (-blood) * o2_e / dt)
- lb_EX_hdca_e = max(fbalb_EX_hdca_e, (-blood) * hdca_e / dt)
- lb_EX_pydam_e = max(fbalb_EX_pydam_e, (-blood) * pydam_e / dt)
- lb_EX_M_35cgmp_e = max(fbalb_EX_M_35cgmp_e, (-blood) * M_35cgmp_e / dt)
- lb_EX_met__L_e = max(fbalb_EX_met__L_e, (-blood) * met__L_e / dt)
- lb_EX_gly_e = max(fbalb_EX_gly_e, (-blood) * gly_e / dt)
- lb_EX_cys__L_e = max(fbalb_EX_cys__L_e, (-blood) * cys__L_e / dt)
- lb_EX_chol_e = max(fbalb_EX_chol_e, (-blood) * chol_e / dt)
- lb_EX_ca2_e = max(fbalb_EX_ca2_e, (-blood) * ca2_e / dt)
- lb_EX_gluala_e = max(fbalb_EX_gluala_e, (-blood) * gluala_e / dt)
- lb_EX_ribflv_e = max(fbalb_EX_ribflv_e, (-blood) * ribflv_e / dt)
- lb_EX_fru_e = max(fbalb_EX_fru_e, (-blood) * fru_e / dt)
- lb_EX_spmd_e = max(fbalb_EX_spmd_e, (-blood) * spmd_e / dt)
- lb_EX_fe2_e = max(fbalb_EX_fe2_e, (-blood) * fe2_e / dt)
- lb_EX_leuktrA4_e = max(fbalb_EX_leuktrA4_e, (-blood) * leuktrA4_e / dt)
- lb_EX_pyr_e = max(fbalb_EX_pyr_e, (-blood) * pyr_e / dt)
- lb_EX_gthox_e = max(fbalb_EX_gthox_e, (-blood) * gthox_e / dt)

Functions
- max(x, y) = {x if x > y; otherwise y}
- min(x, y) = {x if x < y; otherwise y}

Parameters
dt = 0.1 3600*second; ub_EX_ins_e = 0.024 10^-3 mole 3600*second^-1; ub_EX_gln__L_e = 10 10^-3 mole 3600*second^-1; ub_EX_lnlc_e = 0 10^-3 mole 3600*second^-1; ub_EX_thm_e = 0 10^-3 mole 3600*second^-1; ub_EX_ncam_e = 0.001 10^-3 mole 3600*second^-1; ub_EX_nac_e = 0 10^-3 mole 3600*second^-1; ub_EX_urea_e = 0.1152 10^-3 mole 3600*second^-1; ub_EX_hco3_e = 5.87112 10^-3 mole 3600*second^-1; ub_EX_fum_e = 0.5 10^-3 mole 3600*second^-1; ub_EX_pydxn_e = 0.000255 10^-3 mole 3600*second^-1; ub_EX_M_4pyrdx_e = 0.000383 10^-3 mole 3600*second^-1
ub_EX_normete__L_e = 0.0288 10^-3 mole 3600*second^-1; ub_EX_bilglcur_e = 0.0025 10^-3 mole 3600*second^-1; ub_EX_glyc_e = 0 10^-3 mole 3600*second^-1; ub_EX_h2o_e = 10 10^-3 mole 3600*second^-1; ub_EX_h_e = 10 10^-3 mole 3600*second^-1; ub_EX_lac__L_e = 3.67559 10^-3 mole 3600*second^-1; ub_EX_sprm_e = 0.0400001 10^-3 mole 3600*second^-1; ub_EX_M_3moxtyr_e = 0.0324 10^-3 mole 3600*second^-1; ub_EX_nrpphr_e = 0 10^-3 mole 3600*second^-1; ub_EX_acnam_e = 0 10^-3 mole 3600*second^-1; ub_EX_thmmp_e = 6e-05 10^-3 mole 3600*second^-1; ub_EX_co2_e = 5.33854 10^-3 mole 3600*second^-1
ub_EX_lac__D_e = 1.46778 10^-3 mole 3600*second^-1; ub_EX_mal__L_e = 0.25 10^-3 mole 3600*second^-1; ub_EX_ocdcea_e = 0 10^-3 mole 3600*second^-1; ub_EX_k_e = 10 10^-3 mole 3600*second^-1; ub_EX_na1_e = 10 10^-3 mole 3600*second^-1; ub_EX_dhdascb_e = 0 10^-3 mole 3600*second^-1; ub_EX_cl_e = 10 10^-3 mole 3600*second^-1; ub_EX_arg__L_e = 0 10^-3 mole 3600*second^-1; ub_EX_nh4_e = 0.0341474 10^-3 mole 3600*second^-1; ub_EX_adrnl_e = 0 10^-3 mole 3600*second^-1; ub_EX_ala__L_e = 0.08 10^-3 mole 3600*second^-1; ub_EX_ptrc_e = 0.1152 10^-3 mole 3600*second^-1
ub_EX_gal_e = 0 10^-3 mole 3600*second^-1; ub_EX_ascb__L_e = 0.1111 10^-3 mole 3600*second^-1; ub_EX_h2o2_e = 0.000611 10^-3 mole 3600*second^-1; ub_EX_mepi_e = 0.0378 10^-3 mole 3600*second^-1; ub_EX_acald_e = 10 10^-3 mole 3600*second^-1; ub_EX_leuktrB4_e = 2.4e-06 10^-3 mole 3600*second^-1; ub_EX_adn_e = 0.014 10^-3 mole 3600*second^-1; ub_EX_pi_e = 0 10^-3 mole 3600*second^-1; ub_EX_orot_e = 0 10^-3 mole 3600*second^-1; ub_EX_M_5aop_e = 0 10^-3 mole 3600*second^-1; ub_EX_phe__L_e = 10 10^-3 mole 3600*second^-1; ub_EX_etha_e = 0 10^-3 mole 3600*second^-1
ub_EX_co_e = 0.0025 10^-3 mole 3600*second^-1; ub_EX_dopa_e = 0 10^-3 mole 3600*second^-1; ub_EX_man_e = 0 10^-3 mole 3600*second^-1; ub_EX_gam_e = 0 10^-3 mole 3600*second^-1; ub_EX_pydx_e = 0.000228 10^-3 mole 3600*second^-1; ub_EX_ac_e = 3.74e-05 10^-3 mole 3600*second^-1; ub_EX_hxan_e = 0.024 10^-3 mole 3600*second^-1; ub_EX_glc__D_e = 0 10^-3 mole 3600*second^-1; ub_EX_uri_e = 0.01 10^-3 mole 3600*second^-1; ub_EX_ade_e = 0.01 10^-3 mole 3600*second^-1; ub_EX_camp_e = 0.024 10^-3 mole 3600*second^-1; ub_EX_hcys__L_e = 0.01 10^-3 mole 3600*second^-1
ub_EX_o2_e = 5.00008 10^-3 mole 3600*second^-1; ub_EX_hdca_e = 0 10^-3 mole 3600*second^-1; ub_EX_pydam_e = 0 10^-3 mole 3600*second^-1; ub_EX_M_35cgmp_e = 0.024 10^-3 mole 3600*second^-1; ub_EX_met__L_e = 0 10^-3 mole 3600*second^-1; ub_EX_gly_e = 0 10^-3 mole 3600*second^-1; ub_EX_cys__L_e = 0 10^-3 mole 3600*second^-1; ub_EX_chol_e = 0 10^-3 mole 3600*second^-1; ub_EX_ca2_e = 10 10^-3 mole 3600*second^-1; ub_EX_gluala_e = 0 10^-3 mole 3600*second^-1; ub_EX_ribflv_e = 10 10^-3 mole 3600*second^-1; ub_EX_fru_e = 1.12 10^-3 mole 3600*second^-1
ub_EX_spmd_e = 0.08 10^-3 mole 3600*second^-1; ub_EX_fe2_e = 10 10^-3 mole 3600*second^-1; ub_EX_leuktrA4_e = 0 10^-3 mole 3600*second^-1; ub_EX_pyr_e = 3.6756 10^-3 mole 3600*second^-1; ub_EX_gthox_e = 0.04 10^-3 mole 3600*second^-1; fbalb_EX_ins_e = 0 10^-3 mole 3600*second^-1; fbalb_EX_gln__L_e = -10 10^-3 mole 3600*second^-1; fbalb_EX_lnlc_e = -0.006 10^-3 mole 3600*second^-1; fbalb_EX_thm_e = -6e-05 10^-3 mole 3600*second^-1; fbalb_EX_ncam_e = 0 10^-3 mole 3600*second^-1; fbalb_EX_nac_e = -0.001 10^-3 mole 3600*second^-1; fbalb_EX_urea_e = 0 10^-3 mole 3600*second^-1
fbalb_EX_hco3_e = -0.0825 10^-3 mole 3600*second^-1; fbalb_EX_fum_e = -0.25 10^-3 mole 3600*second^-1; fbalb_EX_pydxn_e = -0.000128 10^-3 mole 3600*second^-1; fbalb_EX_M_4pyrdx_e = 0 10^-3 mole 3600*second^-1; fbalb_EX_normete__L_e = 0 10^-3 mole 3600*second^-1; fbalb_EX_bilglcur_e = 0 10^-3 mole 3600*second^-1; fbalb_EX_glyc_e = -0.012 10^-3 mole 3600*second^-1; fbalb_EX_h2o_e = -6.4568 10^-3 mole 3600*second^-1; fbalb_EX_h_e = -0.90045 10^-3 mole 3600*second^-1; fbalb_EX_lac__L_e = 0 10^-3 mole 3600*second^-1; fbalb_EX_sprm_e = 0 10^-3 mole 3600*second^-1; fbalb_EX_M_3moxtyr_e = 0 10^-3 mole 3600*second^-1
fbalb_EX_nrpphr_e = -0.0288 10^-3 mole 3600*second^-1; fbalb_EX_acnam_e = -3.74e-05 10^-3 mole 3600*second^-1; fbalb_EX_thmmp_e = 0 10^-3 mole 3600*second^-1; fbalb_EX_co2_e = -5.87112 10^-3 mole 3600*second^-1; fbalb_EX_lac__D_e = 0 10^-3 mole 3600*second^-1; fbalb_EX_mal__L_e = -0.5 10^-3 mole 3600*second^-1; fbalb_EX_ocdcea_e = -0.006 10^-3 mole 3600*second^-1; fbalb_EX_k_e = -10 10^-3 mole 3600*second^-1; fbalb_EX_na1_e = -10 10^-3 mole 3600*second^-1; fbalb_EX_dhdascb_e = -0.1111 10^-3 mole 3600*second^-1; fbalb_EX_cl_e = -10 10^-3 mole 3600*second^-1; fbalb_EX_arg__L_e = -0.1152 10^-3 mole 3600*second^-1
fbalb_EX_nh4_e = -0.001 10^-3 mole 3600*second^-1; fbalb_EX_adrnl_e = -0.0378 10^-3 mole 3600*second^-1; fbalb_EX_ala__L_e = 0 10^-3 mole 3600*second^-1; fbalb_EX_ptrc_e = 0 10^-3 mole 3600*second^-1; fbalb_EX_gal_e = -0.3169 10^-3 mole 3600*second^-1; fbalb_EX_ascb__L_e = 0 10^-3 mole 3600*second^-1; fbalb_EX_h2o2_e = -10 10^-3 mole 3600*second^-1; fbalb_EX_mepi_e = 0 10^-3 mole 3600*second^-1; fbalb_EX_acald_e = -10 10^-3 mole 3600*second^-1; fbalb_EX_leuktrB4_e = 0 10^-3 mole 3600*second^-1; fbalb_EX_adn_e = -0.01 10^-3 mole 3600*second^-1; fbalb_EX_pi_e = -1.3047 10^-3 mole 3600*second^-1
fbalb_EX_orot_e = -0.01 10^-3 mole 3600*second^-1; fbalb_EX_M_5aop_e = -0.02 10^-3 mole 3600*second^-1; fbalb_EX_phe__L_e = -10 10^-3 mole 3600*second^-1; fbalb_EX_etha_e = -0.012 10^-3 mole 3600*second^-1; fbalb_EX_co_e = 0 10^-3 mole 3600*second^-1; fbalb_EX_dopa_e = -0.0324 10^-3 mole 3600*second^-1; fbalb_EX_man_e = -0.01 10^-3 mole 3600*second^-1; fbalb_EX_gam_e = -1e-05 10^-3 mole 3600*second^-1; fbalb_EX_pydx_e = -0.000155 10^-3 mole 3600*second^-1; fbalb_EX_ac_e = 0 10^-3 mole 3600*second^-1; fbalb_EX_hxan_e = 0 10^-3 mole 3600*second^-1; fbalb_EX_glc__D_e = -1.12 10^-3 mole 3600*second^-1
fbalb_EX_uri_e = 0 10^-3 mole 3600*second^-1; fbalb_EX_ade_e = -0.014 10^-3 mole 3600*second^-1; fbalb_EX_camp_e = 0 10^-3 mole 3600*second^-1; fbalb_EX_hcys__L_e = 0 10^-3 mole 3600*second^-1; fbalb_EX_o2_e = -0.094361 10^-3 mole 3600*second^-1; fbalb_EX_hdca_e = -0.012 10^-3 mole 3600*second^-1; fbalb_EX_pydam_e = -0.0001 10^-3 mole 3600*second^-1; fbalb_EX_M_35cgmp_e = 0 10^-3 mole 3600*second^-1; fbalb_EX_met__L_e = -0.01 10^-3 mole 3600*second^-1; fbalb_EX_gly_e = -0.08 10^-3 mole 3600*second^-1; fbalb_EX_cys__L_e = -0.08 10^-3 mole 3600*second^-1; fbalb_EX_chol_e = -0.012 10^-3 mole 3600*second^-1
fbalb_EX_ca2_e = -10 10^-3 mole 3600*second^-1; fbalb_EX_gluala_e = -0.08 10^-3 mole 3600*second^-1; fbalb_EX_ribflv_e = -10 10^-3 mole 3600*second^-1; fbalb_EX_fru_e = -0.0075 10^-3 mole 3600*second^-1; fbalb_EX_spmd_e = 0 10^-3 mole 3600*second^-1; fbalb_EX_fe2_e = -10 10^-3 mole 3600*second^-1; fbalb_EX_leuktrA4_e = -2.4e-06 10^-3 mole 3600*second^-1; fbalb_EX_pyr_e = 0 10^-3 mole 3600*second^-1; fbalb_EX_gthox_e = 0 10^-3 mole 3600*second^-1

This is rbc (BOUNDS) (SBML model, repository matthiaskoenig/sbmlutils).



E.coli core DFBA model
Model version: 1
BOUNDS submodel
Submodel for dynamically calculating the flux bounds. The dynamically changing flux bounds are the input to the FBA model.
Description
This is a metabolism model of Homo sapiens in SBML format.
The content of this model has been carefully created in a manual research effort. This file has been exported from the software COBRApy and further processed with the JSBML-based ModelPolisher application.
Copyright © 2016 The Regents of the University of California.
Redistribution and use of any part of this model from BiGG Models knowledge-base, with or without modification, are permitted provided that the following conditions are met:
Redistributions of this SBML file must retain the above copyright notice, this list of conditions and the following disclaimer.
Redistributions in a different form must reproduce the above copyright notice, this list of conditions and the following disclaimer in the documentation and/or other materials provided with the distribution.
For specific licensing terms about this particular model and regulations of commercial use, see this model in BiGG Models knowledge-base.
References When using content from BiGG Models knowledge-base in your research works, please cite
King ZA, Lu JS, Dräger A, Miller PC, Federowicz S, Lerman JA, Ebrahim A, Palsson BO, and Lewis NE. (2015). BiGG Models: A platform for integrating, standardizing, and sharing genome-scale models. Nucl Acids Res. doi:10.1093/nar/gkv1049